Automatic matches of the figure's words to Homo sapiens gene names (unchecked): LRP6, LRP5, CTNNB1

Caption: β-Catenin is an antagonist of the NF-κB pathway. In colon epithelial cells, Salmonella induces IL-8, TNFα, and Wnt expression via NF-κB activation. Moreover, the Salmonella typhimurium deubiquinating effector AvrA stabilizes IκBα and β-catenin. This step enhances β-catenin activity and at the same time inhibits NF-κB by stabilizing its inhibitor. The expression of Wnt in the first stage of infection stimulates Wnt/β-catenin pathway. The stabilized β-catenin then interacts with the NF-κB p50 subunit, decreasing its transcriptional activity. While NF-κB activity is inflammatory, its inhibition by β-catenin activation constitutes a mechanism to reduce inflammation.
Paper: The Wnt/β-Catenin Signaling Pathway Controls the Inflammatory Response in Infections Caused by Pathogenic Bacteria. Octavio Silva-García, et al. Mediators Inflamm. 2014;2014:310183. PMC4127235, F2
Pathway figure: Beta-Catenin is an antagonist of the NFKB pathway
